Organism: Salmonella typhi

Sub-pathway: L-asparagine from L-aspartate (ammonia route)
Step 1 of 1: Aspartate--ammonia ligase, gene asnA (STY3901), UniProt Q8Z2Q9, EC 6.3.1.1
  L-aspartate + NH4(+) + ATP = L-asparagine + AMP + diphosphate + H(+) [RHEA:11372]
  Location: Cytoplasm
  Evidence for the pathway: by sequence model

Pathway: L-asparagine biosynthesis (amino-acid biosynthesis) in Salmonella typhi.
